microRNA: hsa-miR-548an
Species: Homo sapiens
Database: miRTarBase
Content: experimentally tested microRNA to target interactions; genes are those of the organism named

Weak evidence from HITS-CLIP, PMID 19536157 (4):
- COL14A1 (collagen type XIV alpha 1 chain)
- MAPKAPK5 (MAPK activated protein kinase 5)
- MTF1 (metal regulatory transcription factor 1)
- SAMD4A (sterile alpha motif domain containing 4A)

Weak evidence from HITS-CLIP, PMID 22927820 (1):
AFF1

Weak evidence from HITS-CLIP, PMID 23313552 (6):
- SOS1 (SOS Ras/Rac guanine nucleotide exchange factor 1)
- GATAD1 (GATA zinc finger domain containing 1)
- DNA2 (DNA replication helicase/nuclease 2)
- RBMS2 (RNA binding motif single stranded interacting protein 2)
- GSN (gelsolin)
- RPL14 (ribosomal protein L14)

Weak evidence from HITS-CLIP, PMID 23706177 (1):
- GNAT1 (G protein subunit alpha transducin 1)

Weak evidence from HITS-CLIP, PMID 23824327 (3):
- CLCN3 (Cl-/H+ antiporter 3)
- XRCC3 (X-ray repair cross complementing 3)
- WNT4 (Wnt family member 4)

Weak evidence from HITS-CLIP, PMID 27418678 (2):
HAPLN1 LDB1

Weak evidence from HITS-CLIP, PMID 28735896 (2):
FANCF, RASSF4

Weak evidence from PAR-CLIP, PMID 20371350 (26):
- SDCBP (syndecan binding protein)
- ABT1 (activator of basal transcription 1)
- NBPF12 (NBPF member 12)
- ZFP36L1 (ZFP36 like 1 zinc finger CCCH-type)
- ZMYND11 (zinc finger MYND-type containing 11)
- ZNF620 (zinc finger protein 620)
- RAB6A (RAB6A, member RAS oncogene family)
- SNTB2 (syntrophin beta 2)
- RIPK4 (receptor interacting serine/threonine kinase 4)
- TSC22D4 (TSC22 domain family member 4)
- ARL5B (ARF like GTPase 5B)
- SLC31A1 (solute carrier family 31 member 1)
- ZNF791 (zinc finger protein 791)
- TSHZ1 (teashirt zinc finger homeobox 1)
- KAT7 (lysine acetyltransferase 7)
- SLC29A1 (solute carrier family 29 member 1 (Augustine blood group))
- FCHSD2 (FCH and double SH3 domains 2)
- ZNF207 (zinc finger protein 207)
- AGO2 (argonaute RISC catalytic component 2)
- INO80D (INO80 complex subunit D)
- CHEK2 (checkpoint kinase 2)
- GPATCH8 (G-patch domain containing 8)
- UBE3C (ubiquitin protein ligase E3C)
- AKT3 (AKT serine/threonine kinase 3)
- AK4 (adenylate kinase 4)
- TMED5 (transmembrane p24 trafficking protein 5)

Weak evidence from PAR-CLIP, PMID 21572407 (10):
LAMC1 GDNF RAB2B DDAH1 CDON GXYLT2 MARVELD2 RAB32 APIP ING1

Weak evidence from PAR-CLIP, PMID 22012620 (7):
- CADM1 (cell adhesion molecule 1)
- P2RY1 (purinergic receptor P2Y1)
- PLEKHA8 (pleckstrin homology domain containing A8)
- SEC14L3 (SEC14 like lipid binding 3)
- UHMK1 (U2AF homology motif kinase 1)
- ZNF148 (zinc finger protein 148)
- ZNF582 (zinc finger protein 582)

Weak evidence from PAR-CLIP, PMID 22100165 (10):
SRP68, THSD4, SERINC5, LIMD1, HSD17B12, NDUFV3, NFAT5, EIF6, ZNF91, CAND1

Weak evidence from PAR-CLIP, PMID 23446348 (7):
- SYPL1 (synaptophysin like 1)
- SATB2 (SATB homeobox 2)
- WTAP (WT1 associated protein)
- CERS2 (ceramide synthase 2)
- CPEB3 (cytoplasmic polyadenylation element binding protein 3)
- CALM2 (calmodulin 2)
- CEP19 (centrosomal protein 19)

Weak evidence from PAR-CLIP, PMID 23592263 (30):
- RAB31 (RAB31, member RAS oncogene family)
- MZT1 (mitotic spindle organizing protein 1)
- PSAT1 (phosphoserine aminotransferase 1)
- EFNA1 (ephrin A1)
- SRPRB (SRP receptor subunit beta)
- ITPRIP (inositol 1,4,5-trisphosphate receptor interacting protein)
- SLC30A7 (solute carrier family 30 member 7)
- ZFYVE26 (zinc finger FYVE-type containing 26)
- CTC1 (CST telomere replication complex component 1)
- CRTAP (cartilage associated protein)
- ANKRD53 (ankyrin repeat domain 53)
- PCCB (propionyl-CoA carboxylase subunit beta)
- MANBAL (mannosidase beta like)
- AMOTL2 (angiomotin like 2)
- C5orf24 (chromosome 5 open reading frame 24)
- BZW1 (basic leucine zipper and W2 domains 1)
- SDC4 (syndecan 4)
- PEBP1 (phosphatidylethanolamine binding protein 1)
- NCR3LG1 (natural killer cell cytotoxicity receptor 3 ligand 1)
- TADA2B (transcriptional adaptor 2B)
- GLO1 (glyoxalase I)
- GXYLT1 (glucoside xylosyltransferase 1)
- TAF13 (TATA-box binding protein associated factor 13)
- CCND1 (cyclin D1)
- CYP1B1 (cytochrome P450 family 1 subfamily B member 1)
- UCK2 (uridine-cytidine kinase 2)
- PGM2L1 (phosphoglucomutase 2 like 1)
- PTPRF (protein tyrosine phosphatase receptor type F)
- BTRC (beta-transducin repeat containing E3 ubiquitin protein ligase)
- LASP1 (LIM and SH3 protein 1)

Weak evidence from PAR-CLIP, PMID 23708386 (1):
- TOM1L2 (target of myb1 like 2 membrane trafficking protein)

Weak evidence from PAR-CLIP, PMID 24398324 (7):
CDC42SE1, EVI5, FAM91A1, LITAF, SDR42E1, USP14, VANGL1

Weak evidence from PAR-CLIP, PMID 26701625 (5):
JADE2, CTXN1, CLDND1, STK4, TMEM41B

Weak evidence from PAR-CLIP, PMID 27292025 (2):
ATP6V0E1, RBFOX2
